Organism: Streptococcus pyogenes serotype M12 (strain MGAS2096)

Sub-pathway: AMP from ADP
Step 1 of 1: Adenylate kinase, gene adk (MGAS2096_Spy0068), UniProt Q1JE38, EC 2.7.4.3
  AMP + ATP = 2 ADP [RHEA:12973]
  Location: Cytoplasm
  Function: Catalyzes the reversible transfer of the terminal phosphate group between ATP and AMP. Plays an important role in cellular energy homeostasis and in adenine nucleotide metabolism.
  Evidence for the pathway: by sequence model

Sub-pathway: AMP from adenine
Step 1 of 1: Adenine phosphoribosyltransferase, gene apt (MGAS2096_Spy0800), UniProt Q1JC56, EC 2.4.2.7
  AMP + diphosphate = 5-phospho-alpha-D-ribose 1-diphosphate + adenine [RHEA:16609]
  Location: Cytoplasm
  Evidence for the pathway: by sequence model

Pathway: AMP biosynthesis via salvage pathway (purine metabolism) in Streptococcus pyogenes serotype M12 (strain MGAS2096).
